Pathway figure: Hydrogen Peroxide Generated through Heme in L. amazonensis
Paper: Modulation of Na+/K+ ATPase Activity by Hydrogen Peroxide Generated through Heme in L. amazonensis. Nathália Rocco-Machado, et al. PLoS One. 2015;10(6):e0129604. PMC4466535, F12

Caption: HR, heme receptor; H2O2, hydrogen peroxide; PKC, protein kinase C; ATP, adenosine triphosphate; ADP, adenosine diphosphate; Pi, inorganic phosphate.
